One subsystem of plata_orig_xml (BioModels MODEL2408040005), a genome-scale metabolic model of an unnamed organism: 64 reactions and 30 genes.

1. adenylate kinase, EC 2.7.4.3
   AMP + ATP <-> 2 ADP  (cytoplasm)
   Genes: (PF10_0086) or (PFD0755c)

2. adenylosuccinate lyase, EC 4.3.2.2
   S 2 5 Amino 1 5 phospho D ribosyl imidazole 4 carboxamidosuccinate <-> 5 Amino 1 5 Phospho D ribosyl imidazole 4 carboxamide + Fumarate  (cytoplasm)
   Genes: PFB0295w

3. adenylosuccinate lyase, EC 4.3.2.2
   N6 1 2 Dicarboxyethyl AMP <-> AMP + Fumarate  (cytoplasm)
   Genes: PFB0295w

4. AMP deaminase, EC 3.5.4.6
   AMP + H2O + H -> IMP + Ammonium  (cytoplasm)
   Genes: MAL13P1_146

5. IMP dehydrogenase, EC 1.1.1.205
   H2O + IMP + NAD+ -> H + Nicotinamide adenine dinucleotide reduced + Xanthosine 5 phosphate  (cytoplasm)
   Genes: PFI1020c

6. 5'-nucleotidase (XMP), EC 3.1.3.5
   H2O + Xanthosine 5 phosphate -> Phosphate + Xanthosine  (cytoplasm)

7. purine-nucleoside phosphorylase, EC 2.4.2.1
   Phosphate + Xanthosine <-> alpha D Ribose 1 phosphate + Xanthine  (cytoplasm)
   Genes: PFE0660c

8. purine-nucleoside phosphorylase, EC 2.4.2.1
   Adenosine + Phosphate <-> Adenine + alpha D Ribose 1 phosphate  (cytoplasm)
   Genes: PFE0660c

9. purine-nucleoside phosphorylase, EC 2.4.2.1
   Deoxyadenosine + Phosphate <-> 2 Deoxy D ribose 1 phosphate + Adenine  (cytoplasm)
   Genes: PFE0660c

10. purine-nucleoside phosphorylase, EC 2.4.2.1
   Deoxyguanosine + Phosphate <-> 2 Deoxy D ribose 1 phosphate + Guanine  (cytoplasm)
   Genes: PFE0660c

11. purine-nucleoside phosphorylase, EC 2.4.2.1
   Deoxyinosine + Phosphate <-> 2 Deoxy D ribose 1 phosphate + Hypoxanthine  (cytoplasm)
   Genes: PFE0660c

12. hypoxanthine phosphoribosyltransferase, EC 2.4.2.8
   Hypoxanthine + 5 Phospho alpha D ribose 1 diphosphate -> IMP + Diphosphate  (cytoplasm)
   Genes: PF10_0121

13. 5'-nucleotidase, EC 3.1.3.5
   H2O + IMP -> Inosine + Phosphate  (cytoplasm)
   Genes: PFL0305c

14. purine-nucleoside phosphorylase, EC 2.4.2.1
   Inosine + Phosphate <-> Hypoxanthine + alpha D Ribose 1 phosphate  (cytoplasm)
   Genes: PFE0660c

15. purine-nucleoside phosphorylase, EC 2.4.2.1
   Guanosine + Phosphate <-> Guanine + alpha D Ribose 1 phosphate  (cytoplasm)
   Genes: PFE0660c

16. hypoxanthine phosphoribosyltransferase, EC 2.4.2.8
   Guanine + 5 Phospho alpha D ribose 1 diphosphate -> GMP + Diphosphate  (cytoplasm)
   Genes: PF10_0121

17. guanylate kinase, EC 2.7.4.8
   ATP + GMP <-> ADP + GDP  (cytoplasm)
   Genes: PFI1420w

18. 5'-nucleotidase (GMP), EC 3.1.3.5
   GMP + H2O -> Guanosine + Phosphate  (cytoplasm)

19. Adenylosuccinate synthase, EC 6.3.4.4
   L_Aspartate + GTP + IMP -> N6 1 2 Dicarboxyethyl AMP + GDP + 2 H + Phosphate  (cytoplasm)
   Genes: PF13_0287

20. hypoxanthine phosphoribosyltransferase, EC 2.4.2.8
   5 Phospho alpha D ribose 1 diphosphate + Xanthine -> Diphosphate + Xanthosine 5 phosphate  (cytoplasm)
   Genes: PF10_0121

21. guanylate cyclase, EC 4.6.1.2
   GTP -> 3 5 Cyclic GMP + Diphosphate  (cytoplasm)
   Genes: (MAL13P1_301) or (PF11_0395)

22. 3',5'-cyclic-nucleotide phosphodiesterase, EC 3.1.4.35
   3 5 Cyclic GMP + H2O -> GMP + H  (cytoplasm)
   Genes: (MAL13P1_118) or (MAL13P1_119) or (PF14_0672) or (PFL0475w)

23. nucleoside-diphosphatase, EC 3.6.1.6
   GDP + H2O -> GMP + H + Phosphate  (cytoplasm)
   Genes: (MAL13P1_248) or (PF14_0297)

24. 5'-nucleotidase, EC 3.1.3.5
   dIMP + H2O -> Deoxyinosine + Phosphate  (cytoplasm)
   Genes: PFL0305c

25. 3',5'-cyclic-nucleotide phosphodiesterase, EC 3.1.4.17
   3 5 Cyclic dAMP + H2O -> dAMP + H  (cytoplasm)
   Genes: (MAL13P1_118) or (MAL13P1_119) or (PF14_0672) or (PFL0475w)

26. 5'-nucleotidase (dAMP), EC 3.1.3.5
   dAMP + H2O -> Deoxyadenosine + Phosphate  (cytoplasm)

27. adenosine deaminase, EC 3.5.4.4
   Deoxyadenosine + H2O + H -> Deoxyinosine + Ammonium  (cytoplasm)
   Genes: PF10_0289

28. 3',5'-cyclic-nucleotide phosphodiesterase, EC 3.1.4.17
   3 5 Cyclic IMP + H2O -> H + IMP  (cytoplasm)
   Genes: (MAL13P1_118) or (MAL13P1_119) or (PF14_0672) or (PFL0475w)

29. 3',5'-cyclic-nucleotide phosphodiesterase, EC 3.1.4.17
   3 5 Cyclic CMP + H2O -> CMP + H  (cytoplasm)
   Genes: (MAL13P1_118) or (MAL13P1_119) or (PF14_0672) or (PFL0475w)

30. apyrase, EC 3.6.1.5
   ATP + 2 H2O -> AMP + 2 H + 2 Phosphate  (cytoplasm)
   Genes: PF14_0297

31. apyrase, EC 3.6.1.5
   ADP + H2O -> AMP + H + Phosphate  (cytoplasm)
   Genes: PF14_0297

32. ATP amine hydrolysis (spontaneous), EC 3.5.4.17, 3.5.4.18
   ATP + H2O + H -> ITP + Ammonium  (cytoplasm)

33. ATP maintenance requirement, EC 3.6.1.15, 3.6.1.3, 3.6.1.5
   ATP + H2O -> ADP + H + Phosphate  (cytoplasm)

34. bis(5'-nucleosyl)-tetraphosphatase (asymmetrical), EC 3.6.1.17
   H2O + P1,P4-Bis(5'-uridyl) tetraphosphate -> 2 H + UMP + UTP  (cytoplasm)
   Genes: PFE1035c

35. 5'-nucleotidase (UMP), EC 3.1.3.5
   H2O + UMP -> Phosphate + Uridine  (cytoplasm)

36. RNDR5, EC 1.17.4.1
   Reduced_thioredoxin + UTP -> dUDP + H2O + Oxidized_thioredoxin  (cytoplasm)
   Genes: (PF10_0154) and (PF14_0053) and (PF14_0352)

37. nucleoside-diphosphate kinase, EC 2.7.4.6
   ATP + dUDP <-> ADP + dUTP  (cytoplasm)
   Genes: (PF13_0349) or (PFF0275c)

38. thioredoxin-disulfide reductase, EC 1.8.1.9
   H + Nicotinamide adenine dinucleotide phosphate reduced + Oxidized_thioredoxin -> NADP+ + Reduced_thioredoxin  (cytoplasm)
   Genes: PFI1170c

39. Ribonucleoside-diphosphate reductase (ADP), EC 1.17.4.1
   ADP + Reduced_thioredoxin -> dADP + H2O + Oxidized_thioredoxin  (cytoplasm)
   Genes: (PF10_0154) and (PF14_0053) and (PF14_0352)

40. Nucleoside-diphosphate kinase (ATP:dADP), EC 2.7.4.6
   ATP + dADP -> ADP + dATP  (cytoplasm)
   Genes: (PF13_0349) or (PFF0275c)

41. DATP amine hydrolysis (spontaneous)
   dATP + H2O + H -> dITP + Ammonium  (cytoplasm)

42. Ribonucleoside-diphosphate reductase (GDP), EC 1.17.4.1
   GDP + Reduced_thioredoxin -> dGDP + H2O + Oxidized_thioredoxin  (cytoplasm)
   Genes: (PF10_0154) and (PF14_0053) and (PF14_0352)

43. guanylate kinase, EC 2.7.4.8
   ATP + dGMP <-> ADP + dGDP  (cytoplasm)
   Genes: PFI1420w

44. nucleoside-diphosphatase, EC 3.6.1.6
   dGDP + H2O -> dGMP + H + Phosphate  (cytoplasm)
   Genes: (MAL13P1_248) or (PF14_0297)

45. 5'-nucleotidase (dGMP), EC 3.1.3.5
   dGMP + H2O -> Deoxyguanosine + Phosphate  (cytoplasm)

46. Nucleoside-diphosphate kinase (ATP:dGDP), EC 2.7.4.6
   ATP + dGDP -> ADP + dGTP  (cytoplasm)
   Genes: (PF13_0349) or (PFF0275c)

47. Ribonucleoside-diphosphate reductase (CDP), EC 1.17.4.1
   CDP + Reduced_thioredoxin -> dCDP + H2O + Oxidized_thioredoxin  (cytoplasm)
   Genes: (PF10_0154) and (PF14_0053) and (PF14_0352)

48. Nucleoside-diphosphate kinase (ATP:dCDP), EC 2.7.4.6
   ATP + dCDP -> ADP + dCTP  (cytoplasm)
   Genes: (PF13_0349) or (PFF0275c)

49. Ribonucleoside-diphosphate reductase (UDP), EC 1.17.4.1
   Reduced_thioredoxin + UDP -> dUDP + H2O + Oxidized_thioredoxin  (cytoplasm)
   Genes: (PF10_0154) and (PF14_0053) and (PF14_0352)

50. Adenylate cyclase, EC 4.6.1.1
   ATP -> cAMP + Diphosphate  (cytoplasm)
   Genes: (PF14_0788) or (MAL8P1.150)

51. 3',5'-cyclic-nucleotide phosphodiesterase, EC 3.1.4.17
   cAMP + H2O -> AMP + H  (cytoplasm)
   Genes: (MAL13P1_118) or (MAL13P1_119) or (PF14_0672) or (PFL0475w)

52. Inorganic triphosphatase, EC 3.6.1.1
   H2O + Inorganic_triphosphate -> H + Phosphate + Diphosphate  (cytoplasm)
   Genes: (PF14_0541) or (PFC0710w)

53. Nucleoside-diphosphate kinase (ATP:UDP), EC 2.7.4.6
   ATP + UDP -> ADP + UTP  (cytoplasm)
   Genes: (PF13_0349) or (PFF0275c)

54. Nucleoside-diphosphate kinase (ATP:CDP), EC 2.7.4.6
   ATP + CDP -> ADP + CTP  (cytoplasm)
   Genes: (PF13_0349) or (PFF0275c)

55. Nucleoside-diphosphate kinase (ATP:dTDP), EC 2.7.4.6
   ATP + dTDP -> ADP + dTTP  (cytoplasm)
   Genes: (PF13_0349) or (PFF0275c)

56. Nucleoside-diphosphate kinase (ATP:GDP), EC 2.7.4.6
   ATP + GDP -> ADP + GTP  (cytoplasm)
   Genes: (PF13_0349) or (PFF0275c)

57. Inorganic diphosphatase, EC 3.6.1.1
   H2O + Diphosphate -> 2 H + 2 Phosphate  (cytoplasm)
   Genes: (PF14_0541) or (PFC0710w)

58. AMPPT2, EC 2.7.4.10
   ADP + GDP <-> AMP + GTP  (cytoplasm)
   Genes: PFD0755c

59. 5'-nucleotidase (dUMP), EC 3.1.3.5
   dUMP + H2O -> Deoxyuridine + Phosphate  (cytoplasm)

60. 5'-nucleotidase (AMP), EC 3.1.3.5
   AMP + H2O -> Adenosine + Phosphate  (cytoplasm)

61. adenosine deaminase, EC 3.5.4.4
   Adenosine + H2O + H -> Inosine + Ammonium  (cytoplasm)
   Genes: PF10_0289

62. Gp4Ghydrolase,assymetrically, EC 3.6.1.17
   H2O + gp4g -> GMP + GTP + 2 H  (cytoplasm)
   Genes: PFE1035c

63. Ap4A hydrolase, asymmetrically, EC 3.6.1.17
   H2O + ap4a -> AMP + ATP + 2 H  (cytoplasm)
   Genes: PFE1035c

64. Nucleoside diphosphate kinase  ATPIDP, EC 2.7.4.6
   ATP + idp -> ADP + ITP  (cytoplasm)
   Genes: (PF13_0349) or (PFF0275c)

Genes: PF10_0289, PF10_0086, PFD0755c, PFB0295w, MAL13P1_146, PFI1420w, MAL13P1_301, PF11_0395, PF10_0121, PFI1020c, MAL13P1_248, PF14_0297, PFL0305c, MAL13P1_118, MAL13P1_119, PF14_0672, PFL0475w, PFE0660c, PF13_0287, PF13_0349, PFF0275c, PFE1035c, PFI1170c, PF14_0788, MAL8P1.150, PF14_0541, PFC0710w, PF10_0154, PF14_0053, PF14_0352

Subsystem: Nucleotides PurineMetabolism